Organism: Stenotrophomonas maltophilia (strain K279a)

Sub-pathway: UMP from uracil
Step 1 of 1: Uracil phosphoribosyltransferase, gene upp (Smlt1819), UniProt B2FLX2, EC 2.4.2.9
  UMP + diphosphate = 5-phospho-alpha-D-ribose 1-diphosphate + uracil [RHEA:13017]
  Cofactors: Mg(2+)
  Regulation: Allosterically activated by GTP.
  Function: Catalyzes the conversion of uracil and 5-phospho-alpha-D-ribose 1-diphosphate (PRPP) to UMP and diphosphate.
  Evidence for the pathway: by sequence model

Pathway: UMP biosynthesis via salvage pathway (pyrimidine metabolism) in Stenotrophomonas maltophilia (strain K279a).
